Neuroprotective Effects of the Complement Terminal Pathway During Demyelination: Implications for Oligodendrocyte Survival
Neuroprotective Effects of the Complement Terminal Pathway During Demyelination: Implications for Oligodendrocyte Survival. Cosmin A. Tegla, et al. J Neuroimmunol. ;213(1-2):3-11. PMC2756021, Figure 3

Insertion of the sublytic C5b-9 into the cell membrane leads to G-protein activation, followed by the activation of PI3K and Akt. Activation of PI3K induces up-regulation of FLIP and inhibition of caspase-8 processing, thereby inhibiting Fas-induced apoptosis in OLGs. Inhibition of caspase-8 processing is also responsible for the inhibition of Bid cleavage. Akt is able to induce the phosphorylation of Bad and Bim and protects the mitochondria from pore formation by Bax/Bak and cytochrome c release. All these signaling pathways result in the inhibition of apoptosis and OLGs survival.

Possible Homo sapiens genes, matched automatically to the figure's text: FAS, BAD, BID, BAX
